streptogrisin D
KEGG ortholog K18547
Symbol: sprD
EC: 3.4.21.-

Functional classification
  KEGG Orthology (KO) > Brite Hierarchies > Protein families: metabolism > Peptidases and inhibitors
  Peptidases and inhibitors > Serine peptidases > Family S1: chymotrypsin family

References
  Sidhu SS et al. Protease evolution in Streptomyces griseus. Discovery of a novel dimeric enzymes. J Biol Chem 270:7594-600 (1995) PMID:7706307
